Protein lipoylation via endogenous pathway in Chlamydia pneumoniae (Chlamydophila pneumoniae)

Class: Protein modification

Sub-pathway: protein N(6)-(lipoyl)lysine from octanoyl-[acyl-carrier-protein]
Step 2 of 2: Lipoyl synthase, gene lipA (CPn_0832), UniProt Q9Z774, EC 2.8.1.8
  [[Fe-S] cluster scaffold protein carrying a second [4Fe-4S](2+) cluster] + N(6)-octanoyl-L-lysyl-[protein] + 2 oxidized [2Fe-2S]-[ferredoxin] + 2 S-adenosyl-L-methionine + 4 H(+) = [[Fe-S] cluster scaffold protein] + N(6)-[(R)-dihydrolipoyl]-L-lysyl-[protein] + 4 Fe(3+) + 2 hydrogen sulfide + 2 5'-deoxyadenosine + 2 L-methionine + 2 reduced [2Fe-2S]-[ferredoxin] [RHEA:16585]
  Cofactors: [4Fe-4S] cluster
  Location: Cytoplasm
  Evidence for the pathway: by sequence model
